Atp1b3 (MGI:MGI:107788)
Organism: Mus musculus
Type: Gene Ontology causal activity model

Annotated activities:
- Atp1b3 has protein binding; input Ngb [physical interaction: PMID 22079573]
Other statements:
- Atp1b3 (located in cytoplasm (part of compacted morula; part of blastoderm cell)) [direct assay: PMID 10837135]
- Atp1b3 (located in cytoplasm (part of trophectoderm; part of blastoderm cell)) [direct assay: PMID 10837135]